SUGT1 (SGT1, suppressor of G2 allele of SKP1 (S. cerevisiae))
Signalling relations curated in SPIKE. Organism: Homo sapiens.

- Interacts with: MAP3K3 (Y2H) [PMID 14743216, 17145710]